POU4F1: pathway-derived functional interactions
Reactome functional interaction network. Organism: Homo sapiens.

POU4F1 acts on and is inhibited (-) by [activation, inhibition] HDAC2.
POU4F1 inhibits (-) and is acted on by [activation, inhibition] CREBBP, EP300, JMY, POU4F2, PPP1R13B, SP1, TP53BP2.
POU4F1 is acted on by [activation, same complex, shared input] ESR1.
POU4F1 is acted on by [expression control] CTBP2, SUZ12, TCF12.
POU4F1 is functionally linked, without direction, to [activation, inhibition, same complex, shared input] TP53.
POU4F1 is functionally linked, without direction, to [same reaction] KAT2A, SMARCA4, TADA2B, TAF9, ZNF385A.